A biochemical reaction

[Equation]
Demethylsuberosin + [Reduced NADPH---hemoprotein reductase] + Oxygen <=> Marmesin + [Oxidized NADPH---hemoprotein reductase] + H2O

[Compounds]
H2O (C00001, H2O)
Oxygen (C00007, O2)
[Reduced NADPH---hemoprotein reductase] (C03024)
[Oxidized NADPH---hemoprotein reductase] (C03161)
Marmesin (C09276, C14H14O4)
Demethylsuberosin (C18083, C14H14O3)

[Pathways]
Biosynthesis of various plant secondary metabolites (map00999)
Biosynthesis of secondary metabolites (map01110)

Name of this reaction: demethylsuberosin,[reduced NADPH---hemoprotein reductase]:oxygen oxidoreductase
KEGG reaction R08997

[Enzymes]
marmesin synthase (EC 1.14.14.66)

[Orthologs]
marmesin synthase (CYP76F112, K25522)

[Cross-references]
RHEA: 32474
